Pathway figure: Signaling pathway (A) and activation (B) of PKCA
Paper: Dynamics and membrane interactions of protein kinase C. Tatyana I. Igumenova. Biochemistry. ;54(32):4953-4968. PMC4979571, Figure 2
Possible Homo sapiens genes, matched automatically to the figure's text: PLCB1, NMUR1, PRKCA, PLCB2, PLCB4, PLCB3

Caption: Signaling pathway (A) and activation (B) of PKCα. The abbreviations are given in the text. The C-terminal V5 domain is shown in red. DAG-dependent PKCs are constitutively phosphorylated as part of the maturation process, with one site on the kinase activation loop and two sites on the V5 domain.
